Organism: Homo sapiens
Source: PhosphoSitePlus regulatory sites

Modified sites with a known effect (6):
- Y46 phosphorylation: PNKRQHIyQRCIQLK | function: molecular association, regulation; intracellular localization | protein binding: PACS-1 (induced) | PMID 21357692
- S121 phosphorylation: PTEEEEEsESEDSED | function: molecular association, regulation; intracellular localization | protein binding: PACS-1 (induced) | PMID 16308564
- S123 phosphorylation: EEEEESEsEDSEDSG | function: molecular association, regulation; intracellular localization | protein binding: PACS-1 (induced) | PMID 16308564
- S126 phosphorylation: EESESEDsEDSGGEE | function: molecular association, regulation; intracellular localization | protein binding: PACS-1 (induced) | PMID 16308564
- Y349 phosphorylation: GNQFRANyFLQPELM | function: molecular association, regulation; intracellular localization | protein binding: PACS-1 (induced) | PMID 21357692
- Y721 phosphorylation: FDLSEQTyDFLGEMR | function: molecular association, regulation; intracellular localization | protein binding: PACS-1 (induced) | PMID 21357692

Protein: NPHP1 (nephrocystin 1)
Protein type: Cell adhesion
UniProt: O15259
